# altronate hydrolase
KEGG ortholog K01685
Symbol: uxaA
EC: 4.2.1.7

Reactions catalysed:
D-Altronate <=> 2-Dehydro-3-deoxy-D-gluconate + H2O (R01540)

Pathways:
Pentose and glucuronate interconversions (map00040)
Metabolic pathways (map01100)
Microbial metabolism in diverse environments (map01120)

Modules:
Galacturonate degradation, bacteria, galacturonate => pyruvate + glyceraldehyde-3P (M00631)

Functional classification:
Enzymes > 4. Lyases > 4.2  Carbon-oxygen lyases > 4.2.1  Hydro-lyases > 4.2.1.7  altronate dehydratase

Genes in model organisms:
Escherichia coli K-12 MG1655: uxaA
Bacillus subtilis subsp. subtilis 168: uxaA

Cross-references:
COG: COG2721
GO: 0008789

References:
Blanco C and Mata-Gilsinger M. Identification of cyclic AMP-CRP binding sites in the intercistronic regulatory uxaCA-exuT region of Escherichia coli. FEMS Microbiol Lett 33:205-209 (1986) doi:10.1111/j.1574-6968.1986.tb01272.x
Dreyer JL. The role of iron in the activation of mannonic and altronic acid hydratases, two Fe-requiring hydro-lyases. Eur J Biochem 166:623-30 (1987) PMID:3038546
